Iodoacetamide
Sus scrofa, Comparative Toxicogenomics Database, MeSH D007460

Iodoacetamide results in increased expression of protein:
- CAPN2, CASP12, HSP90B1 (PMID 16920763)
- CALR, HSPA5 (PMID 16005169)

Iodoacetamide results in increased cleavage of protein:
- CAPN2 (PMID 16920763)
- CASP12 (PMID 16005169)

Iodoacetamide results in decreased expression of protein:
- HSP90B1 (PMID 16005169)

Iodoacetamide results in decreased activity of protein:
- PGK1 (PMID 6697999)

Iodoacetamide results in increased alkylation of protein:
- PGK1 (PMID 6697999)

Interactions in context:
- PD 150606 inhibits the reaction [Iodoacetamide results in increased expression of HSP90B1 protein] (PMID 16920763)
- PD 150606 inhibits the reaction [Iodoacetamide results in increased expression of HSPA5 protein] (PMID 16920763)
